Organism: Homo sapiens
EC: 2.1.1.22

## Function
N-methyltransferase that mediates the formation of anserine (beta-alanyl-N(Pi)-methyl-L-histidine) from carnosine. Anserine, a methylated derivative of carnosine (beta-alanyl-L-histidine), is an abundant constituent of vertebrate skeletal muscles. Also methylates other L-histidine-containing di- and tripeptides such as Gly-Gly-His, Gly-His and homocarnosine (GABA-His).

## Reactions catalysed
S-Adenosylmethionine + Carnosine => S-Adenosylhomocysteine + Anserine

Enzyme or complex: Carnosine N-methyltransferase (CARNMT1, UniProt Q8N4J0)